Pathway: Metabolic pathways (part 23 of 40)
KEGG reference pathway map01100

PQS (Pseudomonas quinolone signal) degradation, HHQ => PQS => anthranilate (module M01066):
Step 3: N-Octanoylanthranilate <=> Anthranilate. Reaction R13728: N-Octanoylanthranilate + H2O <=> Anthranilate + Octanoic acid [EC 3.5.1.-]. Catalysed by N-octanoylanthranilate hydrolase (aqdA, K29173).

Ferricrocin biosynthesis, ornithine => ferricrocin (module M01070):
Step 1: L-Ornithine <=> N5-Hydroxy-L-ornithine. Reaction R10789 (pvdA), as in step 3 of module M01071.
Step 2: N5-Hydroxy-L-ornithine <=> N5-Acetyl-N5-hydroxy-L-ornithine. Reaction R13749: N5-Hydroxy-L-ornithine + Acetyl-CoA <=> N5-Acetyl-N5-hydroxy-L-ornithine + CoA [EC 2.3.1.-]. Catalysed by N5-hydroxyornithine acetyltransferase (SIDL, K22884).
Step 3: N5-Acetyl-N5-hydroxy-L-ornithine <=> Ferricrocin. Reaction R13750: 3 N5-Acetyl-N5-hydroxy-L-ornithine + 2 Glycine + L-Serine <=> Ferricrocin. Catalysed by ferricrocin synthase (SIDC, K22148).

Further reactions:
- Malonyl-[acyl-carrier protein] + Hexadecanoyl-[acp] <=> 3-Oxostearoyl-[acp]. Reaction R07762: Hexadecanoyl-[acp] + Malonyl-[acyl-carrier protein] <=> 3-Oxostearoyl-[acp] + Acyl-carrier protein + CO2 [EC 2.3.1.179, 2.3.1.199, 2.3.1.41, 2.3.1.-]. Catalysed by 3-oxoacyl-[acyl-carrier-protein] synthase I (fabB, K00647); 3-oxoacyl-[acyl-carrier-protein] synthase II (fabF, OXSM, K09458); elongation of very long chain fatty acids protein 6 (ELOVL6, K10203); fatty acid elongase 2 (ELO2, K10245); fatty acid elongase 3 (ELO3, K10246); fatty acid synthase, bacteria type (fas, K11533).
- 3-Oxostearoyl-[acp] <=> (3R)-3-Hydroxyoctadecanoyl-[acyl-carrier protein]. Reaction R07763: 3-Oxostearoyl-[acp] + NADPH + H+ <=> (3R)-3-Hydroxyoctadecanoyl-[acyl-carrier protein] + NADP+ [EC 1.1.1.100, 2.3.1.-]. Catalysed by 3-oxoacyl-[acyl-carrier protein] reductase (fabG, OAR1, K00059); fatty acid synthase, bacteria type (fas, K11533).
- (3R)-3-Hydroxyoctadecanoyl-[acyl-carrier protein] <=> (2E)-Octadecenoyl-[acp]. Reaction R07764: (3R)-3-Hydroxyoctadecanoyl-[acyl-carrier protein] <=> (2E)-Octadecenoyl-[acp] + H2O [EC 2.3.1.-, 4.2.1.-]. Catalysed by 3-hydroxyacyl-[acyl-carrier-protein] dehydratase (fabZ, K02372); fatty acid synthase, bacteria type (fas, K11533).
- (2E)-Octadecenoyl-[acp] <=> Octadecanoyl-[acyl-carrier protein]. Reaction R07765: (2E)-Octadecenoyl-[acp] + NADH + H+ <=> Octadecanoyl-[acyl-carrier protein] + NAD+ [EC 1.3.1.9, 1.3.1.-, 2.3.1.-]. Catalysed by enoyl-[acyl-carrier protein] reductase I (fabI, K00208); enoyl-[acyl-carrier protein] reductase II (fabK, K02371); fatty acid synthase, bacteria type (fas, K11533).
- Octadecanoyl-[acyl-carrier protein] <=> Octadecanoic acid. Reaction R08163: Octadecanoyl-[acyl-carrier protein] + H2O <=> Acyl-carrier protein + Octadecanoic acid [EC 3.1.2.14]. Catalysed by fatty acyl-ACP thioesterase A (FATA, K10782).
- Octanoyl-[acp] <=> Octanoic acid. Reaction R08157: Octanoyl-[acp] + H2O <=> Acyl-carrier protein + Octanoic acid [EC 3.1.2.21]. Catalysed by medium-chain acyl-[acyl-carrier-protein] hydrolase (MCH, K01071); fatty acyl-ACP thioesterase B (FATB, K10781).
- Octanoic acid <=> [Lipoyl-carrier protein E2]-N6-octanoyl-L-lysine. Reaction R12429: ATP + Octanoic acid + Lipoyl-carrier protein E2 <=> [Lipoyl-carrier protein E2]-N6-octanoyl-L-lysine + AMP + Diphosphate [EC 6.3.1.20]. Catalysed by lipoate---protein ligase (lplA, lplJ, K03800).
- Octanoyl-[acp] <=> Octanoyl-CoA. Reaction R12430: Octanoyl-[acp] + CoA <=> Octanoyl-CoA + Acyl-carrier protein [EC 2.3.1.-].
- Decanoyl-[acp] <=> Decanoic acid. Reaction R08158: Decanoyl-[acp] + H2O <=> Acyl-carrier protein + Decanoic acid [EC 3.1.2.21]. Catalysed by medium-chain acyl-[acyl-carrier-protein] hydrolase (MCH, K01071); fatty acyl-ACP thioesterase B (FATB, K10781).
- Tetradecanoyl-[acp] <=> Tetradecanoic acid. Reaction R08159: Tetradecanoyl-[acp] + H2O <=> Acyl-carrier protein + Tetradecanoic acid [EC 3.1.2.14]. Catalysed by fatty acid synthase, animal type (FASN, K00665); fatty acyl-ACP thioesterase B (FATB, K10781).
- Hexadecanoyl-[acp] <=> Hexadecanoic acid. Reaction R01706: Hexadecanoyl-[acp] + H2O <=> Acyl-carrier protein + Hexadecanoic acid [EC 2.3.1.85, 3.1.2.14]. Catalysed by fatty acid synthase, animal type (FASN, K00665); fatty acyl-ACP thioesterase B (FATB, K10781).
- Hexadecanoic acid <=> Palmitoyl-CoA. Reaction R01274: Palmitoyl-CoA + H2O <=> CoA + Hexadecanoic acid [EC 3.1.2.2, 3.1.2.20, 3.1.2.22, 3.1.2.-]. Catalysed by acyl-coenzyme A thioesterase 1/2/4 (ACOT1_2_4, K01068); palmitoyl-protein thioesterase (PPT, K01074); acyl-coenzyme A thioesterase 7 (ACOT7, K17360).
- Reaction R02367: Palmitoyl-CoA + Retinol <=> CoA + Retinyl palmitate [EC 2.3.1.76]. Catalysed by diacylglycerol O-acyltransferase 1 (DGAT1, K11155); diacylglycerol O-acyltransferase 2-like protein 4 (DGAT2L4, MFAT, K11156).
- Links Retinyl palmitate and Hexadecanoic acid + Retinol. Reaction R02368: Retinyl palmitate + H2O <=> Retinol + Hexadecanoic acid [EC 3.1.1.-]. Catalysed by patatin-like phospholipase domain-containing protein 4 (PNPLA4, K11157).
- Retinol <=> Retinal. Reaction R02124: Retinol + NAD+ <=> Retinal + NADH + H+ [EC 1.1.1.1, 1.1.1.105]. Catalysed by alcohol dehydrogenase (ADH, K00001); S-(hydroxymethyl)glutathione dehydrogenase / alcohol dehydrogenase (frmA, ADH5, K00121); retinol dehydrogenase / 3alpha-hydroxysteroid dehydrogenase (DHRS9, K11149); retinol dehydrogenase 16 (RDH16, K11154); 17beta-estradiol 17-dehydrogenase / all-trans-retinol dehydrogenase (NAD+) / 3alpha(17beta)-hydroxysteroid dehydrogenase (NAD+) (HSD17B6, K13369); alcohol dehydrogenase 1/7 (ADH1_7, K13951); alcohol dehydrogenase 6 (ADH6, K13952); alcohol dehydrogenase, propanol-preferring (adhP, K13953); alcohol dehydrogenase 4 (ADH4, K13980); all-trans-retinol dehydrogenase (NAD+) (SDR16C5, K15734); dehydrogenase/reductase SDR family member 7C (DHRS7C, K11167).
- Retinal <=> beta-Carotene. Reaction R00032: beta-Carotene + Oxygen <=> 2 Retinal [EC 1.13.11.63]. Catalysed by beta-carotene 15,15'-dioxygenase (BCMO1, BCDO1, K00515).
- Links beta-Carotene and Zeaxanthin. Reaction R09747: beta-Carotene + 4 Reduced ferredoxin + 2 H+ + 2 Oxygen <=> Zeaxanthin + 4 Oxidized ferredoxin + 2 H2O [EC 1.14.15.24]. Catalysed by beta-carotene 3-hydroxylase (crtZ, K15746); beta-carotene 3-hydroxylase (CYP175A, K22492).
- Zeaxanthin <=> Adonixanthin. Reaction R07571: Zeaxanthin + 2 Reduced acceptor + 2 Oxygen <=> Adonixanthin + 2 Acceptor + 3 H2O [EC 1.14.99.64]. Catalysed by beta-carotene/zeaxanthin 4-ketolase (crtW, BKT, K09836).
- Adonixanthin <=> Astaxanthin. Reaction R07573: Adonixanthin + 2 Reduced acceptor + 2 Oxygen <=> Astaxanthin + 2 Acceptor + 3 H2O [EC 1.14.99.64]. Catalysed by beta-carotene/zeaxanthin 4-ketolase (crtW, BKT, K09836).
- Zeaxanthin <=> beta-Citraurin. Reaction R10843: Zeaxanthin + Oxygen <=> beta-Citraurin + (3S)-3-Hydroxycyclocitral [EC 1.13.11.84]. Catalysed by crocetin dialdehyde synthase (CCD2, K22458).
- beta-Citraurin <=> Crocetin dialdehyde. Reaction R10844: beta-Citraurin + Oxygen <=> Crocetin dialdehyde + (3S)-3-Hydroxycyclocitral [EC 1.13.11.84]. Catalysed by crocetin dialdehyde synthase (CCD2, K22458).
- Reaction R12135: Crocetin dialdehyde <=> Crocetin.
- Reaction R12179: beta-Carotene <=> Echinenone. Catalysed by beta-carotene ketolase (CrtO type) (crtO, K02292).
- Reaction R12180: Echinenone <=> Canthaxanthin. Catalysed by beta-carotene ketolase (CrtO type) (crtO, K02292).
- Retinal <=> Retinoate. Reaction R02123: Retinal + NAD+ + H2O <=> Retinoate + NADH + H+ [EC 1.2.1.36]. Catalysed by retinal dehydrogenase (ALDH1A, K07249).
- Retinoate <=> all-trans-4-Hydroxyretinoic acid. Reaction R08392: Retinoate + [Reduced NADPH---hemoprotein reductase] + Oxygen <=> all-trans-4-Hydroxyretinoic acid + [Oxidized NADPH---hemoprotein reductase] + H2O [EC 1.14.14.1, 1.14.14.-]. Catalysed by cytochrome P450 family 1 subfamily A1 (CYP1A1, K07408); cytochrome P450 family 1 subfamily A2 (CYP1A2, K07409); cytochrome P450 family 2 subfamily A (CYP2A, K07411); cytochrome P450 family 2 subfamily B (CYP2B, K07412); cytochrome P450 family 2 subfamily C (CYP2C, K07413); cytochrome P450 family 2 subfamily S1 (CYP2S1, K07420); cytochrome P450 family 2 subfamily W1 (CYP2W1, K07423); cytochrome P450 family 3 subfamily A (CYP3A, K07424); cytochrome P450 family 26 subfamily A (CYP26A, K07437); cytochrome P450 family 26 subfamily B (CYP26B, K12664); cytochrome P450 family 26 subfamily C (CYP26C, K12665); cytochrome P450 family 2 subfamily A6 (CYP2A6, K17683); cytochrome P450 family 3 subfamily A4 (CYP3A4, K17689); cytochrome P450 family 3 subfamily A5 (CYP3A5, K17690); cytochrome P450 family 3 subfamily A7 (CYP3A7, K17691); cytochrome P450 family 2 subfamily B6 (CYP2B6, K17709); cytochrome P450 family 2 subfamily C8 (CYP2C8, K17718); cytochrome P450 family 2 subfamily C9 (CYP2C9, K17719); cytochrome P450 family 2 subfamily C18 (CYP2C18, K17720).
- Retinal <=> Retinoate. Reaction R02125: Retinal + Oxygen + H2O <=> Retinoate + Hydrogen peroxide [EC 1.2.3.1]. Catalysed by aldehyde oxidase (AOX, K00157).
- Links Retinol and Retinyl ester. Reaction R02366: Acyl-CoA + Retinol <=> CoA + Retinyl ester [EC 2.3.1.76]. Catalysed by diacylglycerol O-acyltransferase 1 (DGAT1, K11155); diacylglycerol O-acyltransferase 2-like protein 4 (DGAT2L4, MFAT, K11156).
- Links Retinyl ester and 11-cis-Retinol. Reaction R08388: Retinyl ester + H2O <=> 11-cis-Retinol + Fatty acid [EC 3.1.1.64]. Catalysed by retinoid isomerohydrolase / lutein isomerase (RPE65, K11158).
- 11-cis-Retinol <=> 11-cis-Retinyl palmitate. Reaction R08381: Palmitoyl-CoA + 11-cis-Retinol <=> CoA + 11-cis-Retinyl palmitate [EC 2.3.1.76]. Catalysed by diacylglycerol O-acyltransferase 1 (DGAT1, K11155).
- 11-cis-Retinol <=> 11-cis-Retinyl palmitate. Reaction R08389: Palmitoylphosphatidylcholine + 11-cis-Retinol <=> 11-cis-Retinyl palmitate + 2-Acyl-sn-glycero-3-phosphocholine [EC 2.3.1.135]. Catalysed by phosphatidylcholine-retinol O-acyltransferase (LRAT, K00678).
- Retinol <=> Retinal. Reaction R08379: Retinol + NADP+ <=> Retinal + NADPH + H+ [EC 1.1.1.300, 1.1.1.-]. Catalysed by short-chain dehydrogenase/reductase 3 (DHRS3, K11146); dehydrogenase/reductase SDR family member 4 (DHRS4, K11147); retinol dehydrogenase 8 (RDH8, K11150); retinol dehydrogenase 10 (RDH10, K11151); retinol dehydrogenase 11 (RDH11, K11152); retinol dehydrogenase 12 (RDH12, K11153); retinol dehydrogenase 13 (RDH13, K11161).
- Links Retinol and Retinyl ester. Reaction R08387: Phosphatidylcholine + Retinol <=> 2-Acyl-sn-glycero-3-phosphocholine + Retinyl ester [EC 2.3.1.135]. Catalysed by phosphatidylcholine-retinol O-acyltransferase (LRAT, K00678).
- Hexadecanoic acid <=> 16-Hydroxypalmitate. Reaction R09451: Hexadecanoic acid + [Reduced NADPH---hemoprotein reductase] + Oxygen <=> 16-Hydroxypalmitate + [Oxidized NADPH---hemoprotein reductase] + H2O [EC 1.14.14.80, 1.14.-.-]. Catalysed by fatty acid omega-hydroxylase (CYP86A4S, K15398); long-chain fatty acid omega-monooxygenase (CYP704B1, K20495).
- Reaction R09448: 16-Hydroxypalmitate <=> 16-Oxopalmitate [EC 1.1.-.-].
- Reaction R09457: 16-Oxopalmitate <=> Hexadecanedioate [EC 1.2.-.-].
- CoA <=> Acyl-carrier protein. Reaction R01625: CoA + Apo-[acyl-carrier protein] <=> Adenosine 3',5'-bisphosphate + Acyl-carrier protein [EC 2.7.8.7, 2.7.8.-]. Catalysed by holo-[acyl-carrier protein] synthase (acpS, K00997); enterobactin synthetase component D / holo-[acyl-carrier protein] synthase (entD, pptT, K02362); 4'-phosphopantetheinyl transferase (LYS5, acpT, K06133).
- Acyl-carrier protein <=> Pantetheine 4'-phosphate. Reaction R01623: Acyl-carrier protein + H2O <=> Pantetheine 4'-phosphate + Apo-[acyl-carrier protein] [EC 3.1.4.14]. Catalysed by acyl carrier protein phosphodiesterase (acpH, K08682); [acyl-carrier-protein] phosphodiesterase (pptH, K28885).
- Pantetheine 4'-phosphate <=> Dephospho-CoA. Reaction R03036: Dephospho-CoA + H2O <=> Pantetheine 4'-phosphate + AMP [EC 3.6.1.9]. Catalysed by ectonucleotide pyrophosphatase/phosphodiesterase family member 1/3 (ENPP1_3, CD203, K01513); nucleoside triphosphate diphosphatase (mazG, K04765).
- Hexadecanoyl-[acp] <=> Hexadecenoyl-[acyl-carrier protein]. Reaction R08161: Hexadecanoyl-[acp] + 2 Reduced ferredoxin + Oxygen + 2 H+ <=> Hexadecenoyl-[acyl-carrier protein] + 2 Oxidized ferredoxin + 2 H2O [EC 1.14.19.2]. Catalysed by acyl-[acyl-carrier protein] desaturase (FAB2, SSI2, K03921); acyl-[acyl-carrier protein] desaturase (desA2, K03922).
- Hexadecenoyl-[acyl-carrier protein] <=> (9Z)-Hexadecenoic acid. Reaction R08162: Hexadecenoyl-[acyl-carrier protein] + H2O <=> Acyl-carrier protein + (9Z)-Hexadecenoic acid [EC 3.1.2.14]. Catalysed by fatty acyl-ACP thioesterase A (FATA, K10782).
- Hexadecanoyl-[acp] <=> Palmitoyl-CoA. Reaction R10700: Hexadecanoyl-[acp] + CoA <=> Palmitoyl-CoA + Acyl-carrier protein [EC 2.3.1.86, 2.3.1.-]. Catalysed by fatty acid synthase subunit beta, fungi type (FAS1, K00668); fatty acid synthase, bacteria type (fas, K11533).
- Acetyl-CoA <=> Malonyl-CoA. Reaction R00233: Malonyl-CoA <=> Acetyl-CoA + CO2 [EC 4.1.1.9]. Catalysed by malonyl-CoA decarboxylase (MLYCD, K01578).
- Malonyl-CoA <=> 3-Oxopropionyl-CoA. Reaction R00744: Malonyl-CoA + NADPH + H+ <=> 3-Oxopropionyl-CoA + NADP+ + H2O.
- 3-Oxopropionyl-CoA <=> 3-Hydroxypropionyl-CoA. Reaction R04919: 3-Hydroxypropionyl-CoA + NADP+ <=> 3-Oxopropionyl-CoA + NADPH + H+ [EC 1.1.1.-].
- Malonyl-CoA <=> Very-long-chain 3-oxoacyl-CoA. Reaction R10825: Very-long-chain acyl-CoA + Malonyl-CoA <=> Very-long-chain 3-oxoacyl-CoA + CO2 + CoA [EC 2.3.1.199]. Catalysed by elongation of very long chain fatty acids protein 6 (ELOVL6, K10203); elongation of very long chain fatty acids protein 2 (ELOVL2, K10205); elongation of very long chain fatty acids protein 5 (ELOVL5, K10244); fatty acid elongase 2 (ELO2, K10245); fatty acid elongase 3 (ELO3, K10246); elongation of very long chain fatty acids protein 1 (ELOVL1, K10247); elongation of very long chain fatty acids protein 3 (ELOVL3, K10248); elongation of very long chain fatty acids protein 4 (ELOVL4, K10249); elongation of very long chain fatty acids protein 7 (ELOVL7, K10250); 3-ketoacyl-CoA synthase (KCS, K15397).
- Malonyl-CoA <=> 3-Hydroxyhexadeca-4,6,8,10,12,14-hexaenoyl-[acp]. Reaction R11435: 8 Malonyl-CoA + 7 NADPH + 7 H+ + Acyl-carrier protein <=> 3-Hydroxyhexadeca-4,6,8,10,12,14-hexaenoyl-[acp] + 8 CoA + 8 CO2 + 6 H2O + 7 NADP+. Catalysed by enediyne polyketide synthase (sgcE, mdpE, K15314).
- Acetyl-CoA <=> Malonyl-CoA. Reaction R00353: Malonyl-CoA + Pyruvate <=> Acetyl-CoA + Oxaloacetate [EC 2.1.3.1]. Catalysed by methylmalonyl-CoA carboxyltransferase 5S subunit (K03416); methylmalonyl-CoA carboxyltransferase 12S subunit (K17489); methylmalonyl-CoA carboxyltransferase 1.3S subunit (K17490).
- Butanoyl-CoA <=> Acetoacetyl-CoA. Reaction R01365: Butanoyl-CoA + Acetoacetate <=> Butanoic acid + Acetoacetyl-CoA [EC 2.8.3.9]. Catalysed by acetate CoA/acetoacetate CoA-transferase alpha subunit (atoD, K01034); acetate CoA/acetoacetate CoA-transferase beta subunit (atoA, K01035).
- Acetoacetyl-CoA <=> Acetoacetate. Reaction R00410: Succinyl-CoA + Acetoacetate <=> Succinate + Acetoacetyl-CoA [EC 2.8.3.5]. Catalysed by 3-oxoacid CoA-transferase (OXCT, K01027); 3-oxoacid CoA-transferase subunit A (scoA, K01028); 3-oxoacid CoA-transferase subunit B (scoB, K01029).
- Acetoacetate <=> 3-Butynoate. Reaction R01367: Acetoacetate <=> 3-Butynoate + H2O [EC 4.2.1.27]. Enzyme: acetylenecarboxylate hydratase.
- Acetoacetyl-CoA <=> Acetoacetate. Reaction R01357: ATP + Acetoacetate + CoA <=> AMP + Diphosphate + Acetoacetyl-CoA [EC 6.2.1.16]. Catalysed by acetoacetyl-CoA synthetase (AACS, acsA, K01907).
- Acetoacetyl-CoA <=> Acetoacetate. Reaction R01358: Acetoacetyl-CoA + H2O <=> Acetoacetate + CoA [EC 3.1.2.11]. Enzyme: acetoacetyl-CoA hydrolase.
- Acetoacetyl-CoA <=> Acetoacetate. Reaction R01359: Acetoacetyl-CoA + Acetate <=> Acetoacetate + Acetyl-CoA [EC 2.8.3.8]. Catalysed by acetate CoA/acetoacetate CoA-transferase alpha subunit (atoD, K01034); acetate CoA/acetoacetate CoA-transferase beta subunit (atoA, K01035); acetate CoA-transferase (ydiF, K19709).
- Acetoacetyl-CoA <=> (S)-3-Hydroxybutanoyl-CoA. Reaction R01976: (S)-3-Hydroxybutanoyl-CoA + NADP+ <=> Acetoacetyl-CoA + NADPH + H+ [EC 1.1.1.157]. Catalysed by 3-hydroxybutyryl-CoA dehydrogenase (paaH, hbd, K00074).
- Reaction R03276: (S)-3-Hydroxybutanoyl-CoA <=> (R)-3-Hydroxybutanoyl-CoA [EC 5.1.2.3]. Catalysed by 3-hydroxyacyl-CoA dehydrogenase / enoyl-CoA hydratase / 3-hydroxybutyryl-CoA epimerase (fadJ, K01782); 3-hydroxyacyl-CoA dehydrogenase / enoyl-CoA hydratase / 3-hydroxybutyryl-CoA epimerase / enoyl-CoA isomerase (fadB, K01825).
- (R)-3-Hydroxybutanoyl-CoA <=> Poly-beta-hydroxybutyrate. Reaction R04254: n (R)-3-Hydroxybutanoyl-CoA <=> Poly-beta-hydroxybutyrate + n CoA [EC 2.3.1.304]. Catalysed by poly[(R)-3-hydroxyalkanoate] polymerase subunit PhaC (phaC, phbC, K03821); poly[(R)-3-hydroxyalkanoate] polymerase subunit PhaE (phaE, K22881).
- Poly-beta-hydroxybutyrate <=> (R)-3-((R)-3-Hydroxybutanoyloxy)butanoate. Reaction R05118: Poly-beta-hydroxybutyrate + H2O <=> Poly[(R)-3-hydroxybutanoate]x + (R)-3-((R)-3-Hydroxybutanoyloxy)butanoate [EC 3.1.1.75]. Catalysed by poly(3-hydroxybutyrate) depolymerase (phaZ, K05973).
- (R)-3-((R)-3-Hydroxybutanoyloxy)butanoate <=> (R)-3-Hydroxybutanoate. Reaction R00048: (R)-3-((R)-3-Hydroxybutanoyloxy)butanoate + H2O <=> 2 (R)-3-Hydroxybutanoate [EC 3.1.1.22]. Catalysed by hydroxybutyrate-dimer hydrolase (K07518).
- Butanoyl-CoA <=> Crotonoyl-CoA. Reaction R09738: Butanoyl-CoA + NADP+ <=> Crotonoyl-CoA + NADPH + H+ [EC 1.3.1.86]. Catalysed by crotonyl-CoA reductase (ccrA, K17829).
- Crotonoyl-CoA <=> Butanoyl-CoA. Reaction R01171: Butanoyl-CoA + NAD+ <=> Crotonoyl-CoA + NADH + H+ [EC 1.3.1.44]. Catalysed by enoyl-[acyl-carrier protein] reductase / trans-2-enoyl-CoA reductase (NAD+) (fabV, ter, K00209).
- Cholesterol <=> Cholesterol sulfate. Reaction R08941: Cholesterol + Sulfate <=> Cholesterol sulfate + H2O [EC 3.1.6.2]. Catalysed by steryl-sulfatase (STS, K01131).
- Cholesterol <=> Cholesterol sulfate. Reaction R08977: Cholesterol + 3'-Phosphoadenylyl sulfate <=> Cholesterol sulfate + Adenosine 3',5'-bisphosphate [EC 2.8.2.14, 2.8.2.2]. Catalysed by alcohol sulfotransferase (SULT2B, K01015).
- Cholesterol <=> 7-Dehydrocholesterol. Reaction R11007: Cholesterol + Oxygen + NADH + H+ <=> 7-Dehydrocholesterol + NAD+ + 2 H2O [EC 1.14.19.21]. Catalysed by cholesterol 7-desaturase (NVD, DAF36, K14938).
- Cholesterol <=> 7-Dehydrocholesterol. Reaction R11008: Cholesterol + Oxygen + NADPH + H+ <=> 7-Dehydrocholesterol + NADP+ + 2 H2O [EC 1.14.19.21]. Catalysed by cholesterol 7-desaturase (NVD, DAF36, K14938).
- 3alpha,7alpha-Dihydroxy-5beta-cholestane <=> 3alpha,7alpha,12alpha-Trihydroxy-5beta-cholestane. Reaction R07204: 3alpha,7alpha-Dihydroxy-5beta-cholestane + [Reduced NADPH---hemoprotein reductase] + Oxygen <=> 3alpha,7alpha,12alpha-Trihydroxy-5beta-cholestane + [Oxidized NADPH---hemoprotein reductase] + H2O [EC 1.14.14.139]. Catalysed by sterol 12-alpha-hydroxylase (CYP8B1, K07431).
- Chenodeoxycholoyl-CoA <=> Chenodeoxycholate. Reaction R08743: Chenodeoxycholoyl-CoA + AMP + Diphosphate <=> Chenodeoxycholate + CoA + ATP [EC 6.2.1.7]. Catalysed by solute carrier family 27 (fatty acid transporter), member 5 (SLC27A5, FATP5, K08748).
- beta-Sitosterol <=> Stigmasterol. Reaction R07489: beta-Sitosterol + NADPH + H+ + Oxygen <=> Stigmasterol + NADP+ + 2 H2O [EC 1.14.19.41]. Catalysed by sterol 22-desaturase (CYP710A, K09832).
- Episterol <=> 5,7,24(28)-Ergostatrienol. Reaction R07505: Episterol + 2 Ferrocytochrome b5 + Oxygen + 2 H+ <=> 5,7,24(28)-Ergostatrienol + 2 Ferricytochrome b5 + 2 H2O. Catalysed by Delta7-sterol 5-desaturase (SC5DL, ERG3, K00227).
- 24-Methylenecholesterol <=> 24-epi-Campesterol. Reaction R11096: 24-Methylenecholesterol + NADPH + H+ <=> 24-epi-Campesterol + NADP+ [EC 1.3.1.-]. Catalysed by Delta24-sterol reductase (DHCR24, DWF1, K09828).
- 24-epi-Campesterol <=> Brassicasterol. Reaction R11097: 24-epi-Campesterol + NADPH + H+ + Oxygen <=> Brassicasterol + NADP+ + 2 H2O [EC 1.14.19.41]. Catalysed by sterol 22-desaturase (CYP710A, K09832).
- 3-Oxopropanoate <=> beta-Alanine. Reaction R00907: L-Alanine + 3-Oxopropanoate <=> Pyruvate + beta-Alanine [EC 2.6.1.18]. Catalysed by beta-alanine--pyruvate transaminase (K00822).
- beta-Alanine <=> beta-Alanyl-L-lysine. Reaction R00910: ATP + L-Lysine + beta-Alanine <=> ADP + Orthophosphate + beta-Alanyl-L-lysine [EC 6.3.2.11]. Catalysed by carnosine synthase (CRNS1, ATPGD1, K14755).
- beta-Alanine <=> beta-Alanyl-L-lysine. Reaction R00911: beta-Alanyl-L-lysine + H2O <=> beta-Alanine + L-Lysine [EC 3.4.13.4]. Enzyme: Xaa-Arg dipeptidase.
- beta-Alanine <=> Carnosine. Reaction R01164: ATP + L-Histidine + beta-Alanine <=> ADP + Orthophosphate + Carnosine [EC 6.3.2.11]. Catalysed by carnosine synthase (CRNS1, ATPGD1, K14755).
- Carnosine <=> beta-Alanyl-N(pi)-methyl-L-histidine. Reaction R02144: S-Adenosyl-L-methionine + Carnosine <=> S-Adenosyl-L-homocysteine + beta-Alanyl-N(pi)-methyl-L-histidine [EC 2.1.1.22]. Catalysed by carnosine N-methyltransferase (CARNMT1, K19787); carnosine N-methyltransferase (K22437).
- beta-Alanine <=> Carnosine. Reaction R01166: Carnosine + H2O <=> beta-Alanine + L-Histidine [EC 3.4.13.18, 3.4.13.20]. Catalysed by beta-Ala-His dipeptidase (CNDP1, K05604); cytosolic nonspecific dipeptidase (CNDP2, K08660).
- beta-Alanine + (R)-Pantoate <=> Pantothenate. Reaction R02474: Pantothenate + H2O <=> (R)-Pantoate + beta-Alanine [EC 3.5.1.22]. Enzyme: pantothenase.
- beta-Alanine + N(pi)-Methyl-L-histidine <=> beta-Alanyl-N(pi)-methyl-L-histidine. Reaction R03286: ATP + N(pi)-Methyl-L-histidine + beta-Alanine <=> ADP + Orthophosphate + beta-Alanyl-N(pi)-methyl-L-histidine [EC 6.3.2.11]. Catalysed by carnosine synthase (CRNS1, ATPGD1, K14755).
- beta-Alanine + N(pi)-Methyl-L-histidine <=> beta-Alanyl-N(pi)-methyl-L-histidine. Reaction R03288: beta-Alanyl-N(pi)-methyl-L-histidine + H2O <=> beta-Alanine + N(pi)-Methyl-L-histidine [EC 3.4.13.20, 3.4.13.5]. Catalysed by beta-Ala-His dipeptidase (CNDP1, K05604).
- 3-Oxopropanoate <=> beta-Alanine. Reaction R00908: beta-Alanine + 2-Oxoglutarate <=> 3-Oxopropanoate + L-Glutamate [EC 2.6.1.120, 2.6.1.19, 2.6.1.55]. Catalysed by 4-aminobutyrate aminotransferase (puuE, K00823); 4-aminobutyrate aminotransferase / (S)-3-amino-2-methylpropionate transaminase / 5-aminovalerate transaminase (gabT, K07250); 4-aminobutyrate aminotransferase / (S)-3-amino-2-methylpropionate transaminase (ABAT, K13524); taurine---2-oxoglutarate transaminase (toa, K15372); beta-alanine---2-oxoglutarate transaminase (pydD, K25571).
- 3-Oxopropanoate <=> Propynoate. Reaction R01611: 3-Oxopropanoate <=> Propynoate + H2O [EC 4.2.1.27]. Enzyme: acetylenecarboxylate hydratase.
- Propenoyl-CoA <=> Propanoyl-CoA. Reaction R10161: Propanoyl-CoA + NAD+ <=> Propenoyl-CoA + NADH + H+ [EC 1.3.1.95]. Catalysed by acrylyl-CoA reductase (NADH) (acrC, K20143).
- Propanoyl-CoA <=> Propanoyl phosphate. Reaction R00921: Propanoyl-CoA + Orthophosphate <=> Propanoyl phosphate + CoA [EC 2.3.1.222, 2.3.1.8]. Catalysed by phosphate acetyltransferase (pta, K00625); phosphate acetyltransferase (pta, K13788); phosphate propanoyltransferase (pduL, K13923); putative phosphotransacetylase (K15024).
- Propanoyl-CoA <=> (S)-Methylmalonyl-CoA. Reaction R00923: (S)-Methylmalonyl-CoA <=> Propanoyl-CoA + CO2 [EC 4.1.1.-]. Catalysed by methylmalonyl-CoA decarboxylase (scpB, mmcD, K11264); ethylmalonyl-CoA/methylmalonyl-CoA decarboxylase (ECHDC1, K18426).
- (S)-Methylmalonyl-CoA <=> Methylmalonate. Reaction R02764: (S)-Methylmalonyl-CoA + H2O <=> Methylmalonate + CoA [EC 3.1.2.17]. Enzyme: (S)-methylmalonyl-CoA hydrolase.
- Methylmalonate <=> (R)-Methylmalonyl-CoA. Reaction R03383: Methylmalonate + CoA + ATP <=> (R)-Methylmalonyl-CoA + AMP + Diphosphate [EC 6.2.1.-]. Catalysed by malonyl-CoA/methylmalonyl-CoA synthetase (ACSF3, K18660); malonyl-CoA/methylmalonyl-CoA synthetase (matB, K18661).
- Propanoyl-CoA <=> 2-Methylacetoacetyl-CoA. Reaction R00927: Propanoyl-CoA + Acetyl-CoA <=> CoA + 2-Methylacetoacetyl-CoA [EC 2.3.1.16, 2.3.1.9]. Catalysed by acetyl-CoA acyltransferase (fadA, fadI, K00632); acetyl-CoA acyltransferase 2 (ACAA2, K07508); acetyl-CoA acyltransferase (HADHB, K07509); acetyl-CoA acyltransferase 1 (ACAA1, POT1, K07513).
- Propanoyl-CoA <=> (S)-Methylmalonyl-CoA. Reaction R00930: (S)-Methylmalonyl-CoA + Pyruvate <=> Propanoyl-CoA + Oxaloacetate [EC 2.1.3.1]. Catalysed by methylmalonyl-CoA carboxyltransferase 5S subunit (K03416).
- Propanoyl-CoA <=> Enzyme N6-(S-propyldihydrolipoyl)lysine. Reaction R10998: Propanoyl-CoA + Enzyme N6-(dihydrolipoyl)lysine <=> CoA + Enzyme N6-(S-propyldihydrolipoyl)lysine [EC 2.3.1.168]. Catalysed by 2-oxoisovalerate dehydrogenase E2 component (dihydrolipoyl transacylase) (DBT, bkdB, K09699).
- Propanoyl-CoA <=> Succinyl-CoA. Reaction R11773: Propanoyl-CoA + Succinate <=> Succinyl-CoA + Propanoate [EC 2.8.3.27, 2.8.3.-]. Catalysed by propionyl-CoA:succinyl-CoA transferase (scpC, K22214).
- Succinate + Chloroacetic acid <=> 2-Chloro-3-oxoadipate. Reaction R06855: 2-Chloro-3-oxoadipate <=> Chloroacetic acid + Succinate.
- 2-Chloro-3-oxoadipate <=> 2,5-Dichloro-4-oxohex-2-enedioate. Reaction R06848: 2,5-Dichloro-4-oxohex-2-enedioate + 2 NADH + 2 H+ <=> 2-Chloro-3-oxoadipate + Hydrochloric acid + 2 NAD+ [EC 1.3.1.32]. Catalysed by maleylacetate reductase (K00217).
- 2,5-Dichloro-4-oxohex-2-enedioate <=> 2,5-Dichloro-carboxymethylenebut-2-en-4-olide. Reaction R06835: 2,5-Dichloro-carboxymethylenebut-2-en-4-olide + H2O <=> 2,5-Dichloro-4-oxohex-2-enedioate [EC 3.1.1.45]. Catalysed by carboxymethylenebutenolidase (clcD, K01061).
- 2,5-Dichloro-carboxymethylenebut-2-en-4-olide <=> 2,3,5-Trichloro-cis,cis-muconate. Reaction R06834: 2,3,5-Trichloro-cis,cis-muconate <=> 2,5-Dichloro-carboxymethylenebut-2-en-4-olide + Hydrochloric acid [EC 5.5.1.7]. Catalysed by chloromuconate cycloisomerase (K01860).
- 2,3,5-Trichloro-cis,cis-muconate <=> 3,4,6-Trichlorocatechol. Reaction R06833: 3,4,6-Trichlorocatechol + Oxygen <=> 2,3,5-Trichloro-cis,cis-muconate [EC 1.13.11.-]. Catalysed by chlorocatechol 1,2-dioxygenase (tcbC, tfdC, K15253).
- Succinate <=> Fumarate. Reaction R13137: Succinate + 2 Ferricytochrome c <=> Fumarate + 2 Ferrocytochrome c [EC 1.3.2.4]. Catalysed by fumarate reductase (cytochrome) (fccA, fcc3, K26318).
- Fumarate <=> L-Aspartate. Reaction R00490: L-Aspartate <=> Fumarate + Ammonia [EC 4.3.1.1]. Catalysed by aspartate ammonia-lyase (aspA, K01744).
- Glyoxylate + L-Aspartate <=> Oxaloacetate + Glycine. Reaction R00373: Glycine + Oxaloacetate <=> Glyoxylate + L-Aspartate [EC 2.6.1.35]. Catalysed by glycine---oxaloacetate transaminase (bhcA, K28179).
- Glycine + 2-Oxoglutarate <=> Glyoxylate + L-Glutamate. Reaction R00364: Glycine + H2O + 2 Ferricytochrome c <=> Glyoxylate + Ammonia + 2 Ferrocytochrome c + 2 H+ [EC 1.4.2.1]. Enzyme: glycine dehydrogenase (cytochrome).
- L-Glutamate <=> L-Glutamine. Reaction R00256: L-Glutamine + H2O <=> L-Glutamate + Ammonia [EC 1.4.1.13, 1.4.1.14, 1.4.7.1, 2.6.1.123, 2.6.1.85, 3.5.1.2, 3.5.1.38, 4.3.2.10, 4.3.3.6, 6.3.4.2, 6.3.5.13, 6.3.5.2, 6.3.5.4, 6.3.5.5]. Catalysed by glutaminase (glsA, GLS, K01425); carbamoyl-phosphate synthase (K01954); carbamoyl-phosphate synthase large subunit (carB, CPA2, K01955); carbamoyl-phosphate synthase small subunit (carA, CPA1, K01956); glutamin-(asparagin-)ase (aspQ, ansB, K05597); carbamoyl-phosphate synthase / aspartate carbamoyltransferase / dihydroorotase (CAD, K11540); carbamoyl-phosphate synthase / aspartate carbamoyltransferase (URA2, K11541); phosphoribosylformylglycinamidine synthase subunit PurQ / glutaminase (purQ, K23265).
- L-Glutamine <=> 2-Oxoglutaramate. Reaction R00576: L-Glutamine + Pyruvate <=> 2-Oxoglutaramate + L-Alanine [EC 2.6.1.15]. Enzyme: glutamine---pyruvate transaminase.
- 2-Oxoglutaramate <=> 2-Oxoglutarate. Reaction R00269: 2-Oxoglutaramate + H2O <=> 2-Oxoglutarate + Ammonia [EC 3.5.1.111, 3.5.1.3]. Catalysed by 2-oxoglutaramate amidase (nit, K08590); omega-amidase (NIT2, yafV, K13566).
- 2-Oxoglutarate <=> L-Glutamate. Reaction R00093: 2 L-Glutamate + NAD+ <=> L-Glutamine + 2-Oxoglutarate + NADH + H+ [EC 1.4.1.14]. Catalysed by glutamate synthase (NADH) (GLT1, K00264).
- Reaction R00260: L-Glutamate <=> D-Glutamate [EC 5.1.1.3]. Catalysed by glutamate racemase (murI, K01776); alanine/glutamate racemase (aar, K29026).
- D-Glutamate <=> 2-Oxoglutarate. Reaction R00279: D-Glutamate + H2O + Oxygen <=> 2-Oxoglutarate + Ammonia + Hydrogen peroxide [EC 1.4.3.15, 1.4.3.7]. Enzyme: D-glutamate(D-aspartate) oxidase.
- 2-Oxoglutarate <=> L-Glutamate. Reaction R00114: 2 L-Glutamate + NADP+ <=> L-Glutamine + 2-Oxoglutarate + NADPH + H+ [EC 1.4.1.13]. Catalysed by glutamate synthase (NADPH) large chain (gltB, K00265); glutamate synthase (NADPH) small chain (gltD, K00266).
- L-Glutamate <=> (S)-1-Pyrroline-5-carboxylate. Reaction R00707: (S)-1-Pyrroline-5-carboxylate + NAD+ + 2 H2O <=> L-Glutamate + NADH + H+ [EC 1.2.1.88]. Catalysed by 1-pyrroline-5-carboxylate dehydrogenase (K00294); RHH-type transcriptional regulator, proline utilization regulon repressor / proline dehydrogenase / delta 1-pyrroline-5-carboxylate dehydrogenase (putA, K13821).
- 2-Oxoglutarate <=> L-Glutamate. Reaction R00243: L-Glutamate + NAD+ + H2O <=> 2-Oxoglutarate + Ammonia + NADH + H+ [EC 1.4.1.14, 1.4.1.2, 1.4.1.3]. Catalysed by glutamate dehydrogenase (gudB, rocG, K00260); glutamate dehydrogenase (NAD(P)+) (GLUD1_2, gdhA, K00261); glutamate dehydrogenase (GDH2, K15371).
- Glycine + 2-Oxoglutarate <=> Glyoxylate + L-Glutamate. Reaction R00366: Glycine + H2O + Oxygen <=> Glyoxylate + Ammonia + Hydrogen peroxide [EC 1.4.3.19, 1.4.3.3]. Catalysed by D-amino-acid oxidase (DAO, aao, K00273).
- Glyoxylate <=> 2-Hydroxy-3-oxopropanoate. Reaction R00013: 2 Glyoxylate <=> 2-Hydroxy-3-oxopropanoate + CO2 [EC 4.1.1.47]. Catalysed by tartronate-semialdehyde synthase (gcl, K01608).
- 2-Hydroxy-3-oxopropanoate <=> 2-Dehydro-3-deoxy-D-glucarate. Reaction R03277: 2-Hydroxy-3-oxopropanoate + Pyruvate <=> 2-Dehydro-3-deoxy-D-glucarate [EC 4.1.2.20]. Catalysed by 2-dehydro-3-deoxyglucarate aldolase (garL, K01630).
- Glyoxylate <=> Glycolate. Reaction R00465: Glycolate + NADP+ <=> Glyoxylate + NADPH + H+ [EC 1.1.1.79]. Catalysed by glyoxylate/hydroxypyruvate reductase (GRHPR, K00049); glyoxylate/hydroxypyruvate/2-ketogluconate reductase (ghrB, K00090); glyoxylate/hydroxypyruvate reductase (ghrA, K12972); glyoxylate/hydroxypyruvate reductase (HPR2_3, K15919); glyoxylate/succinic semialdehyde reductase (GLYR, K18121).
- Glyoxylate <=> Oxalyl-CoA. Reaction R00468: Glyoxylate + CoA + NADP+ <=> Oxalyl-CoA + NADPH + H+ [EC 1.2.1.17]. Enzyme: glyoxylate dehydrogenase (acylating).
- Glyoxylate <=> (4R)-4-Hydroxy-2-oxoglutarate. Reaction R00471: (4R)-4-Hydroxy-2-oxoglutarate <=> Pyruvate + Glyoxylate [EC 4.1.3.16]. Catalysed by 4-hydroxy-2-oxoglutarate aldolase (HOGA1, K18123).
- (4R)-4-Hydroxy-2-oxoglutarate <=> L-erythro-4-Hydroxyglutamate. Reaction R05052: L-erythro-4-Hydroxyglutamate + 2-Oxoglutarate <=> (4R)-4-Hydroxy-2-oxoglutarate + L-Glutamate [EC 2.6.1.1, 2.6.1.23]. Catalysed by aspartate aminotransferase, chloroplastic (ASP5, K00811); aspartate aminotransferase (aspB, K00812); aspartate aminotransferase (aspC, K00813); aspartate aminotransferase (yhdR, K11358); aspartate aminotransferase, cytoplasmic (GOT1, AAT2, K14454); aspartate aminotransferase, mitochondrial (GOT2, K14455).
- L-erythro-4-Hydroxyglutamate <=> L-1-Pyrroline-3-hydroxy-5-carboxylate. Reaction R04444: L-1-Pyrroline-3-hydroxy-5-carboxylate + NAD+ + 2 H2O <=> L-erythro-4-Hydroxyglutamate + NADH + H+ [EC 1.2.1.88]. Catalysed by 1-pyrroline-5-carboxylate dehydrogenase (K00294); RHH-type transcriptional regulator, proline utilization regulon repressor / proline dehydrogenase / delta 1-pyrroline-5-carboxylate dehydrogenase (putA, K13821).
- L-1-Pyrroline-3-hydroxy-5-carboxylate <=> L-4-Hydroxyglutamate semialdehyde. Reaction R04443: L-1-Pyrroline-3-hydroxy-5-carboxylate + H2O <=> L-4-Hydroxyglutamate semialdehyde.
- L-erythro-4-Hydroxyglutamate <=> L-1-Pyrroline-3-hydroxy-5-carboxylate. Reaction R04445: L-1-Pyrroline-3-hydroxy-5-carboxylate + NADP+ + 2 H2O <=> L-erythro-4-Hydroxyglutamate + NADPH + H+ [EC 1.2.1.88]. Catalysed by 1-pyrroline-5-carboxylate dehydrogenase (K00294); RHH-type transcriptional regulator, proline utilization regulon repressor / proline dehydrogenase / delta 1-pyrroline-5-carboxylate dehydrogenase (putA, K13821).
- L-erythro-4-Hydroxyglutamate <=> L-4-Hydroxyglutamate semialdehyde. Reaction R05051: L-erythro-4-Hydroxyglutamate + NADH + H+ <=> L-4-Hydroxyglutamate semialdehyde + NAD+ + H2O [EC 1.2.1.88]. Catalysed by 1-pyrroline-5-carboxylate dehydrogenase (K00294); RHH-type transcriptional regulator, proline utilization regulon repressor / proline dehydrogenase / delta 1-pyrroline-5-carboxylate dehydrogenase (putA, K13821).
- (4R)-4-Hydroxy-2-oxoglutarate <=> L-erythro-4-Hydroxyglutamate. Reaction R05053: D-Aspartate + (4R)-4-Hydroxy-2-oxoglutarate <=> Oxaloacetate + L-erythro-4-Hydroxyglutamate [EC 2.6.1.21]. Catalysed by D-alanine transaminase (dat, K00824).
- Glyoxylate <=> Glycolate. Reaction R00476: Glycolate + Acceptor <=> Glyoxylate + Reduced acceptor [EC 1.1.99.14]. Catalysed by glycolate dehydrogenase FAD-linked subunit (glcD, K00104); glycolate dehydrogenase FAD-binding subunit (glcE, K11472); glycolate dehydrogenase iron-sulfur subunit (glcF, K11473).
- L-Serine + Glyoxylate <=> Glycine + Hydroxypyruvate. Reaction R00585: L-Serine + Pyruvate <=> Hydroxypyruvate + L-Alanine [EC 2.6.1.51]. Catalysed by alanine-glyoxylate transaminase / serine-glyoxylate transaminase / serine-pyruvate transaminase (AGXT, K00830); serine---pyruvate transaminase (K13290).
- Hydroxypyruvate <=> Glycolaldehyde. Reaction R01393: Hydroxypyruvate <=> Glycolaldehyde + CO2 [EC 4.1.1.40]. Enzyme: hydroxypyruvate decarboxylase.
- Glycolaldehyde <=> Glycolate. Reaction R01333: Glycolaldehyde + NAD+ + H2O <=> Glycolate + NADH + H+ [EC 1.2.1.21]. Catalysed by lactaldehyde dehydrogenase / glycolaldehyde dehydrogenase (aldA, K07248).
- Glycolaldehyde <=> Pyridoxine. Reaction R05840: Glycolaldehyde + 2-Oxobutanoate + Alanine <=> Pyridoxine.
- Pyridoxine <=> Pyridoxine phosphate. Reaction R01909: ATP + Pyridoxine <=> ADP + Pyridoxine phosphate [EC 2.7.1.35]. Catalysed by pyridoxine kinase (pdxK, pdxY, K00868).
- Pyridoxine <=> Pyridoxine phosphate. Reaction R01911: Pyridoxine + Orthophosphate <=> Pyridoxine phosphate + H2O [EC 3.1.3.74]. Catalysed by pyridoxal phosphatase (PDXP, K07758); pyridoxal phosphate phosphatase PHOSPHO2 (PHOSPHO2, K13248); sugar-phosphatase / pyridoxal phosphatase (yigL, K28854).
- Reaction R01394: Hydroxypyruvate <=> 2-Hydroxy-3-oxopropanoate [EC 5.3.1.22]. Catalysed by hydroxypyruvate isomerase (hyi, gip, K01816).
- Glycine <=> L-2-Amino-3-oxobutanoic acid. Reaction R00371: Acetyl-CoA + Glycine <=> CoA + L-2-Amino-3-oxobutanoic acid [EC 2.3.1.29]. Catalysed by glycine C-acetyltransferase (kbl, GCAT, K00639).
- Glycine <=> L-Threonine. Reaction R00751: L-Threonine <=> Glycine + Acetaldehyde [EC 4.1.2.48, 4.1.2.5]. Catalysed by threonine aldolase (ltaE, THA, K01620).
- L-Threonine <=> L-2-Amino-3-oxobutanoic acid. Reaction R01465: L-Threonine + NAD+ <=> L-2-Amino-3-oxobutanoic acid + NADH + H+ [EC 1.1.1.103]. Catalysed by threonine 3-dehydrogenase (tdh, K00060); threonine 3-dehydrogenase (TDH, K15789).
- Reaction R01467: L-Threonine <=> D-Threonine [EC 5.1.1.6]. Enzyme: threonine racemase.
- D-Threonine <=> Glycine. Reaction R08195: D-Threonine <=> Glycine + Acetaldehyde [EC 4.1.2.42]. Catalysed by D-threonine aldolase (dta, K19967).
